L-isoleucine biosynthesis in Oleidesulfovibrio alaskensis (strain ATCC BAA-1058 / DSM 17464 / G20) (Desulfovibrio alaskensis)

Class: Amino-acid biosynthesis

Sub-pathway: L-isoleucine from 2-oxobutanoate
Step 2 of 4: Ketol-acid reductoisomerase (NADP(+)), gene ilvC (Dde_2166), UniProt Q30ZD3, EC 1.1.1.86
  (2R)-2,3-dihydroxy-3-methylbutanoate + NADP(+) = (2S)-2-acetolactate + NADPH + H(+) [RHEA:22068]
  (2R,3R)-2,3-dihydroxy-3-methylpentanoate + NADP(+) = (S)-2-ethyl-2-hydroxy-3-oxobutanoate + NADPH + H(+) [RHEA:13493]
  Cofactors: Mg(2+)
  Evidence for the pathway: by sequence model
Step 3 of 4: Dihydroxy-acid dehydratase, gene ilvD (Dde_0116), UniProt Q317H9, EC 4.2.1.9
  (2R)-2,3-dihydroxy-3-methylbutanoate => 3-methyl-2-oxobutanoate + H2O [RHEA:24809]
  (2R,3R)-2,3-dihydroxy-3-methylpentanoate => (S)-3-methyl-2-oxopentanoate + H2O [RHEA:27694]
  Cofactors: [2Fe-2S] cluster, Mg(2+)
  Function: Functions in the biosynthesis of branched-chain amino acids. Catalyzes the dehydration of (2R,3R)-2,3-dihydroxy-3-methylpentanoate (2,3-dihydroxy-3-methylvalerate) into 2-oxo-3-methylpentanoate (2-oxo-3-methylvalerate) and of (2R)-2,3-dihydroxy-3-methylbutanoate (2,3-dihydroxyisovalerate) into 2-oxo-3-methylbutanoate (2-oxoisovalerate), the penultimate precursor to L-isoleucine and L-valine, respectively.
  Evidence for the pathway: by sequence model
